MNXR205092: reaction in the MetaNetX namespace

Reaction: 1-Acylglycerol-3P-6,9-Octa + CoA = linoelaidyl coenzyme A + sn-glycerol 3-phosphate
Mass and charge balanced.
Compounds:
- 1-Acylglycerol-3P-6,9-Octa (MNXM1560501; vmhM:M00458), C21H37O7P, charge -2, SMILES CCCCCCCCC=CCC=CCCCCC(=O)OC[C@H](O)COP(=O)([O-])[O-]
- CoA (MNXM727276; chebi:57287), C21H32N7O16P3S, charge -4, SMILES CC(C)(COP(=O)([O-])OP(=O)([O-])OC[C@H]1O[C@@H](N2C=NC3=C2N=CN=C3N)[C@H](O)[C@@H]1OP(=O)([O-])[O-])[C@@H](O)C(=O)NCCC(=O)NCCS
- linoelaidyl coenzyme A (MNXM1560664; vmhM:lneldccoa), C39H62N7O17P3S, charge -4, SMILES CCCCCC=CCC=CCCCCCCCC(=O)SCCN=C([O-])CCN=C([O-])C(O)C(C)(C)COP(=O)(O)OP(=O)(O)OCC1OC(N2C=NC3=C(N)N=CN=C32)C(O)C1OP(=O)([O-])[O-]
- sn-glycerol 3-phosphate (MNXM66; chebi:57597), C3H7O6P, charge -2, SMILES O=P([O-])([O-])OC[C@H](O)CO

The same reaction in each source database:
- VMH HMR_0505: linoelaidyl coenzyme A + Glycerol 3-phosphate => Coenzyme A + 1-Acylglycerol-3P-6,9-Octa
